Type: synthetic organic, approved drug

Targets:
β1-adrenoceptor [ADRB1] (agonist; pEC50 8.3-9.4; human; PMID 20590599, 25324048, 15716385, 40887869)
β1-adrenoceptor [ADRB1] (agonist; pKi 5.8-6.5; human; PMID 14730417, 20590599, 20655218, 25324048, 40887869)
β2-adrenoceptor [ADRB2] (agonist, selective; pEC50 8.6-10.1; human; PMID 20590599, 15324892, 25324048, 16434564, 40887869)
β2-adrenoceptor [ADRB2] (agonist; pKi 5.6-8.6; human; PMID 10531390, 14730417, 20590599, 40887869)
β3-adrenoceptor [ADRB3] (agonist; pEC50 7.6-9.2; human; PMID 20590599, 22588259, 16434564, 16129733, 23131596)
β3-adrenoceptor [ADRB3] (agonist; pKi 5.0-5.8; human; PMID 14730417, 21152092, 20590599, 16434564)

Ligand: formoterol